2-Amino-3,7-dideoxy-D-threo-hept-6-ulosonic acid (cpd17159) in ModelSEED biochemistry

formula C7H13NO5, charge 0; SMILES CC(=O)[C@@H](O)[C@H](O)C[C@H]([NH3+])C(=O)[O-]; InChIKey IFMHGOADXGYWMO-KVQBGUIXSA-N

Synonyms: (2S,4R,5S)-2-ammonio-4,5-dihydroxy-6-oxoheptanoate; (2S,4R,5S)-2-azaniumyl-4,5-dihydroxy-6-oxoheptanoate; 2-amino-2,3,7-trideoxy-D-lyxo-hept-6-ulosonic acid; 2-amino-2,3,7-trideoxy-D-lyxo-hept-6-ulosonate; 2-amino-3,7-dideoxy-D-threo-hept-6-ulosonate; 2-azaniumyl-2,3,7-trideoxy-D-lyxo-hept-6-ulosonate; ADTH

KEGG C16850; MetaCyc CPD-10792; ChEBI 58859

Formed in:
- L-Aspartate4-semialdehyde + 6-deoxy-5-ketofructose 1-phosphate <=> Hydroxypyruvaldehyde phosphate + 2-Amino-3,7-dideoxy-D-threo-hept-6-ulosonic acid (rxn15748, EC 2.2.1.-, 2.2.1.10)
Consumed in:
- H2O + NAD + 2-Amino-3,7-dideoxy-D-threo-hept-6-ulosonic acid => NADH + NH3 + H+ + 5-Dehydroquinate (rxn15749, EC 1.4.1.-, 1.4.1.24)
- H2O + NAD + 2-Amino-3,7-dideoxy-D-threo-hept-6-ulosonic acid <=> NADH + NH3 + H+ + 3,7-dideoxy-D-threo-hepto-2,6-diuolosonate (rxn49732)